chloride channel 6
KEGG ortholog K05015
Symbol: CLCN6

[Diseases]
- Childhood-onset neurodegeneration with hypotonia, respiratory insufficiency, and brain imaging abnormalities (H02740)

[Functional classification]
- KEGG Orthology (KO) > Brite Hierarchies > Protein families: signaling and cellular processes > Ion channels
- Ion channels > Chloride channels > Chloride channel (CLC)

[Genes in model organisms]
- Homo sapiens (human): CLCN6
- Mus musculus (house mouse): Clcn6
- Rattus norvegicus (rat): Clcn6
- Danio rerio (zebrafish): clcn6

[Cross-references]
- GO: 0005247
- TC: 2.A.49.3.4

[References]
- Eggermont J et al. Alternative splicing of ClC-6 (a member of the CIC chloride-channel family) transcripts generates three truncated isoforms one of which, ClC-6c, is kidney-specific. Biochem J 325 ( Pt 1):269-76 (1997) PMID:9224655
